Compound: Atractyloside
KEGG compound C09064

Properties
  Formula: C30H44O16S2. 2K
  Exact mass: 802.1345
  Mol weight: 802.99

Classification
  Phytochemical compounds > Terpenoids > Diterpenoids (C20) > Others

Cross-references
  CAS: 17754-44-8
  PubChem: 11256
  ChEBI: 2913
  KNApSAcK: C00003405
  NIKKAJI: J16.087C
